Possible Homo sapiens genes, matched automatically to the figure's text: CDH1, EZH2, AGO1, POLR3D, NOTCH3, CSDC2

Caption: Nuclear miRNAs. (A) Both pre- and mature miR-373 bind to the promoters of E-cadherin and CSDC2 in a human prostate cancer cell line “PC-3.” (B) miR-320 binds to the promoter of POLR3D to silence its expression in a human kidney cell line “HEK-293.” (C) Mouse miR-709 directly binds to the pri-miR-15a/16-1 to prevent their maturations. (D) miR-9 controls the Notch signaling pathway in the zebrafish adult neural stem cells for their quiescence status. miRNA, microRNA
Paper: Short and Long Noncoding RNAs Regulate the Epigenetic Status of Cells. Shizuka Uchida, et al. Antioxid Redox Signal. 2018 Sep 20;29(9):832-845. PMC6080105, F1
Pathway figure: Short and Long Noncoding RNAs Regulate the Epigenetic Status of Cells
